Pathway: taxol biosynthesis
Organism: Taxus canadensis (Canadian yew)

Class: Alkaloid biosynthesis

Member: Taxane 2-alpha-hydroxylase, gene T2AOH, UniProt Q6JD68, EC 1.14.14.183
  taxusin + reduced [NADPH--hemoprotein reductase] + O2 => 2alpha-hydroxytaxusin + oxidized [NADPH--hemoprotein reductase] + H2O + H(+) [RHEA:71399] PMID:15178487
  7beta-hydroxytaxusin + reduced [NADPH--hemoprotein reductase] + O2 => 2alpha,7beta-dihydroxytaxusin + oxidized [NADPH--hemoprotein reductase] + H2O + H(+) [RHEA:71407] PMID:15178487
  Cofactors: heme
  Location: Microsome membrane; Single-pass type II membrane protein. Endoplasmic reticulum membrane; Single-pass type II membrane protein
  Function: Monooxygenase involved in the biosynthesis of the natural product tetracyclic diterpenoid paclitaxel (taxol), a chemotherapy medication used against several types of solid cancers (PubMed:15178487). Catalyzes the conversion of taxusin to 2-alpha-hydroxytaxusin in taxol biosynthesis (PubMed:15178487). Catalyzes the conversion of 7-beta-hydroxytaxusin to 2-alpha-7-beta-hydroxytaxusin in taxol biosynthesis (PubMed:15178487).
  Evidence for the pathway: curator inference (PMID:15178487)
Member: 3'-N-debenzoyl-2'-deoxytaxol N-benzoyltransferase, gene TAX10, UniProt Q8LL69, EC 2.3.1.321
  3'-N-debenzoyltaxol + benzoyl-CoA => paclitaxel + CoA + H(+) [RHEA:33687] PMID:12089320
  Evidence for the pathway: curator inference
Member: Phenylalanine aminomutase (L-beta-phenylalanine forming), gene pam, UniProt Q6GZ04, EC 5.4.3.10, 4.3.1.24
  L-phenylalanine => (3R)-beta-phenylalanine [RHEA:34395] PMID:21361343
  L-phenylalanine => (E)-cinnamate + NH4(+) [RHEA:21384] PMID:21361343
  Location: Cytoplasm
  Evidence for the pathway: by similarity
